Relations of Homo sapiens SVOP in Comparative Toxicogenomics Database, through Pathway Commons
This database curates links between chemicals and genes. Its gene-to-gene pairs are inferred by rule, often only because both genes are linked to the same chemical, so the cited papers may not show a direct effect.

SVOP is affected by CGP 52608 [PMID 28238834]; Resveratrol [PMID 23557933]; all-trans-retinoic acid [PMID 23724009]; benzo[a]pyrene [PMID 27901495]; valproic acid [PMID 28001369, 29154799].
SVOP is in a complex with RORA.